catip (ZFIN:ZDB-GENE-060929-1170)
Organism: Danio rerio
Type: Gene Ontology causal activity model

Annotated activities:
- catip acts causally upstream of or within determination of heart left/right asymmetry [PMID 24475127]
- catip acts causally upstream of or within cilium assembly [PMID 24475127]